# O-mannose core M3
KEGG glycan G13091
Also called: (GalNAc)1 (GlcNAc)1 (Man)1 (Ser/Thr)1

## Properties
- Mass: 568.5 (Ser/Thr)
- Composition: (GalNAc)1 (GlcNAc)1 (Man)1 (Ser/Thr)1

## Pathways
- Mannose type O-glycan biosynthesis (map00515)
- Metabolic pathways (map01100)

## Modules
- O-glycan biosynthesis, mannose type (core M3) (M00872)
